Kinetic measurements of one enzymatic reaction
Arabidopsis thaliana: aspartate transaminase (EC 2.6.1.1).
  - forward direction; recombinant; pH 8, 37 °C; concentration(Pyridoxal phosphate) 0.0002 M, kcat 16.8 ± 0.2 s^-1, concentration(L-Aspartate) 0.02 M, concentration(unknown compound) 0.002 mg/ml, Km(2-Oxoglutarate) 0.000691 ± 2.9e-05 M, Vmax 0.0003256 ± 2.9e-06 mol s^-1 g^-1, kcat/Km(2-Oxoglutarate) 2.45e+04 ± 1200 M^-1 s^-1, concentration(2-Oxoglutarate) 0 to 0.005 M
Arabidopsis thaliana: aspartate transaminase (EC 2.6.1.1), ASP5 (P46248). Source: Cloning and functional characterization of Arabidopsis thaliana D-amino acid aminotransferase--D-aspartate behavior during germination (PMID 18318836).
  - forward direction; cofactor Pyridoxal phosphate; rate law Michaelis-Menten; recombinant; pH 8, 37 °C; concentration(L-Aspartate) 0.001 to 0.05 M, concentration(2-Oxoglutarate) 0.05 M, Km(L-Aspartate) 0.001 M, concentration(Pyridoxal phosphate) 5e-05 M
Arabidopsis thaliana: aspartate transaminase (EC 2.6.1.1), ASP5 (P46248). Source: Recombinant expression, purification, and characterization of three isoenzymes of aspartate aminotransferase from Arabidopsis thaliana (PMID 9535706).
  - forward direction; rate law Ping Pong Bi Bi; recombinant; pH 8, 25 °C; kcat 176 s^-1, Km(2-Oxoglutarate) 9e-05 M, Km(L-Aspartate) 0.00285 M, concentration(L-Aspartate) 0.0002 to 0.01 M, concentration(2-Oxoglutarate) 5e-05 to 0.0025 M
  - reverse direction; rate law Ping Pong Bi Bi; recombinant; pH 7.5, 25 °C; concentration(L-Glutamate) 0.001 to 0.015 M, concentration(Oxaloacetate) 2e-05 to 0.0001 M, Km(Oxaloacetate) 2e-05 M, Km(L-Glutamate) 0.0116 M, kcat 279 s^-1
Arabidopsis thaliana: aspartate transaminase (EC 2.6.1.1), ASP1 (P46643). Source: Cloning and functional characterization of Arabidopsis thaliana D-amino acid aminotransferase--D-aspartate behavior during germination (PMID 18318836).
  - forward direction; cofactor Pyridoxal phosphate; rate law Michaelis-Menten; recombinant; pH 8, 37 °C; concentration(2-Oxoglutarate) 0.05 M, concentration(Pyridoxal phosphate) 5e-05 M, Km(L-Aspartate) 0.001 M, concentration(L-Aspartate) 0.001 to 0.05 M
Arabidopsis thaliana: aspartate transaminase (EC 2.6.1.1), ASP1 (P46643). Source: Recombinant expression, purification, and characterization of three isoenzymes of aspartate aminotransferase from Arabidopsis thaliana (PMID 9535706).
  - forward direction; rate law Ping Pong Bi Bi; recombinant; pH 8, 25 °C; Km(2-Oxoglutarate) 0.00026 M, concentration(2-Oxoglutarate) 5e-05 to 0.0025 M, concentration(L-Aspartate) 0.0002 to 0.01 M, Km(L-Aspartate) 0.003 M, kcat 205 s^-1
  - reverse direction; rate law Ping Pong Bi Bi; recombinant; pH 7.5, 25 °C; kcat 319 s^-1, Km(L-Glutamate) 0.00815 M, concentration(Oxaloacetate) 2e-05 to 0.0001 M, concentration(L-Glutamate) 0.001 to 0.015 M, Km(Oxaloacetate) 3.8e-05 M
Arabidopsis thaliana: aspartate transaminase (EC 2.6.1.1), ASP3 (P46644). Source: Cloning and functional characterization of Arabidopsis thaliana D-amino acid aminotransferase--D-aspartate behavior during germination (PMID 18318836).
  - forward direction; cofactor Pyridoxal phosphate; rate law Michaelis-Menten; recombinant; pH 8, 37 °C; concentration(Pyridoxal phosphate) 5e-05 M, concentration(2-Oxoglutarate) 0.05 M, Km(L-Aspartate) 0.0025 M, concentration(L-Aspartate) 0.001 to 0.05 M
Arabidopsis thaliana: aspartate transaminase (EC 2.6.1.1), ASP2 (P46645). Source: Recombinant expression, purification, and characterization of three isoenzymes of aspartate aminotransferase from Arabidopsis thaliana (PMID 9535706).
  - forward direction; rate law Ping Pong Bi Bi; recombinant; pH 8, 25 °C; Km(L-Aspartate) 0.00138 M, kcat 217 s^-1, Km(2-Oxoglutarate) 0.0001 M, concentration(2-Oxoglutarate) 5e-05 to 0.0025 M, concentration(L-Aspartate) 0.0002 to 0.01 M
  - reverse direction; rate law Ping Pong Bi Bi; recombinant; pH 7.5, 25 °C; Km(Oxaloacetate) 2.7e-05 M, concentration(L-Glutamate) 0.001 to 0.015 M, kcat 574 s^-1, Km(L-Glutamate) 0.0128 M, concentration(Oxaloacetate) 2e-05 to 0.0001 M
Arabidopsis thaliana: aspartate transaminase (EC 2.6.1.1), PAT (Q9SIE1). Source: Prephenate aminotransferase directs plant phenylalanine biosynthesis via arogenate (PMID 21102469).
  - reverse direction; cofactor Pyridoxal phosphate; rate law Michaelis-Menten; recombinant; pH 8, 37 °C; concentration(unknown compound) 0.002 mg/ml, Vmax 0.003296 mol s^-1 g^-1, concentration(Oxaloacetate) 0 to 0.03 M, Km(Oxaloacetate) 0.0082 M, concentration(Pyridoxal phosphate) 0.0002 M, concentration(L-Glutamate) 0.02 M
  - reverse direction; cofactor Pyridoxal phosphate; rate law Michaelis-Menten; recombinant; pH 8, 37 °C; Vmax 0.003296 ± 0.000231 mol s^-1 g^-1, concentration(L-Glutamate) 0.02 M, kcat/Km(Oxaloacetate) 2.07e+04 ± 200 M^-1 s^-1, concentration(Pyridoxal phosphate) 0.0002 M, concentration(unknown compound) 0.002 mg/ml, kcat 170 ± 12 s^-1, Km(Oxaloacetate) 0.008225 ± 0.000634 M
Avena sativa: aspartate transaminase (EC 2.6.1.1). Source: Partial purification and characterization of aspartate aminotransferases from seedling oat leaves (PMID 1141216).
  - forward direction; tissue leaf; rate law Ping Pong; pH 7.5, 30 °C; concentration(L-Aspartate) 0 to 0.025 M, Vmax 0.001983 ± 0.0001 mol s^-1 g^-1, Km(2-Oxoglutarate) 0.00022 ± 1e-05 M, Km(L-Aspartate) 0.00414 ± 0.00024 M, concentration(2-Oxoglutarate) 0 to 0.002 M, concentration(unknown compound) 5e-05 mg/ml
  - reverse direction; tissue leaf; rate law Ping Pong; pH 7.5, 32 °C; Km(Oxaloacetate) 5.7e-05 ± 5e-06 M, Km(L-Glutamate) 0.0329 ± 0.003 M, concentration(unknown compound) 6e-05 mg/ml, Vmax 0.0041 ± 0.0003333 mol s^-1 g^-1
  - forward direction; tissue leaf; rate law Ping Pong; pH 7.5, 30 °C; Km(2-Oxoglutarate) 0.0003 ± 1e-05 M, concentration(2-Oxoglutarate) 0 to 0.002 M, concentration(L-Aspartate) 0 to 0.025 M, concentration(unknown compound) 0.0075 mg/ml, Km(L-Aspartate) 0.0023 ± 9e-05 M
  - reverse direction; tissue leaf; rate law Ping Pong; pH 7.5, 32 °C; Km(L-Glutamate) 0.0137 ± 0.0032 M, Km(Oxaloacetate) 3e-05 ± 8e-06 M, concentration(unknown compound) 0.005 mg/ml
Bacillus brevis: aspartate transaminase (EC 2.6.1.1). Source: Purification and properties of the aromatic amino acid aminotransferase from gramicidin S-producing Bacillus brevis (PMID 2440856).
  - forward direction; pH 8; concentration(2-Oxoglutarate) 0.05 M, Km(L-Aspartate) 0.00021 M
Bacillus brevis: branched-chain-amino-acid transaminase (EC 2.6.1.42). Source: Purification and properties of the aromatic amino acid aminotransferase from gramicidin S-producing Bacillus brevis (PMID 2440856).
  - forward direction; pH 8; concentration(2-Oxoglutarate) 0.05 M, Km(L-Aspartate) 0.0011 M
Bacillus brevis: aromatic-amino-acid transaminase (EC 2.6.1.57). Source: Purification and properties of the aromatic amino acid aminotransferase from gramicidin S-producing Bacillus brevis (PMID 2440856).
  - forward direction; pH 8; Km(L-Aspartate) 0.0037 M, concentration(2-Oxoglutarate) 0.05 M, Vmax 0.0001833 katal g^-1
Bacillus sp.: aspartate transaminase (EC 2.6.1.1).
  - forward direction; rate law Ping Pong Bi Bi; pH 8, 50 °C; concentration(Pyridoxal phosphate) 1.5e-05 M, Km(2-Oxoglutarate) 0.0026 M, concentration(unknown compound) 1.667e-05 M s^-1, concentration(2-Oxoglutarate) 4e-05 to 0.00025 M, concentration(L-Aspartate) 0.0002 to 0.0016 M
Bacillus sp.: aspartate transaminase (EC 2.6.1.1), P23034. Source: Purification and characterization of thermostable aspartate aminotransferase from a thermophilic Bacillus species (PMID 2155199).
  - forward direction; cofactor Pyridoxal phosphate; rate law Ping Pong Bi Bi; pH 8, 50 °C; concentration(2-Oxoglutarate) 4e-05 to 0.00032 M, concentration(Pyridoxal phosphate) 1.5e-05 M, concentration(L-Aspartate) 0.0002 to 0.0032 M, Km(L-Aspartate) 0.003 M, concentration(unknown compound) 1.667e-05 M s^-1
  - forward direction; cofactor Pyridoxal phosphate
Escherichia coli: aspartate transaminase (EC 2.6.1.1), aspC (P00509). Source: Directed evolution relieves product inhibition and confers in vivo function to a rationally designed tyrosine aminotransferase (PMID 14767072).
  - forward direction
  values for mutant HEX, pH 8.0, 25.0 °C: Km(L-Aspartate) 0.0002 M, kcat(L-Aspartate) 5.1 s^-1, kcat/Km(L-Aspartate) 2.6 M^-1 s^-1
  values for mutant HEX + 173V, pH 8.0, 25.0 °C: Km(L-Aspartate) 0.00039 M, kcat(L-Aspartate) 16.8 s^-1, kcat/Km(L-Aspartate) 4.4 M^-1 s^-1
  values for mutant HEX + A293D, pH 8.0, 25.0 °C: Km(L-Aspartate) 0.0053 M, kcat(L-Aspartate) 105 s^-1, kcat/Km(L-Aspartate) 2 M^-1 s^-1
  values for mutant HEX + 173V/A293D, pH 8.0, 25.0 °C: Km(L-Aspartate) 0.009 M, kcat(L-Aspartate) 112 s^-1, kcat/Km(L-Aspartate) 1.21 M^-1 s^-1
Escherichia coli: 4-aminobutyrate transaminase (EC 2.6.1.19), gabT (P22256), puuE (P50457). Source: Kinetic and crystallographic analysis of active site mutants of Escherichia coli gamma-aminobutyrate aminotransferase (PMID 15723541).
  - forward direction
  values for wildtype, pH 7.8, 25.0 °C: Km(L-Aspartate) 0.15 M, Km(2-Oxoglutarate) 0.0008 M, kcat(L-Aspartate) 0.016 s^-1, kcat(2-Oxoglutarate) 0.016 s^-1
  values for mutant E211S, pH 7.8, 25.0 °C: Km(L-Aspartate) 0.056 M, Km(2-Oxoglutarate) 1.8e-06 M, kcat(L-Aspartate) 0.073 s^-1, kcat(2-Oxoglutarate) 0.073 s^-1
Escherichia coli: 4-aminobutyrate transaminase (EC 2.6.1.19), puuE (P50457), gabT (P22256). Source: Kinetic and crystallographic analysis of active site mutants of Escherichia coli gamma-aminobutyrate aminotransferase (PMID 15723541).
  - forward direction; rate law Michaelis-Menten; pH 7.8, 25 °C; kcat 0.016 ± 0.003 s^-1, Km(L-Aspartate) 0.15 ± 0.05 M, concentration(2-Oxoglutarate) 0.005 M, concentration(unknown compound) 9.2e-06 M
  - forward direction; rate law Michaelis-Menten; pH 7.8, 25 °C; concentration(unknown compound) 9.2e-06 M, concentration(L-Aspartate) 0.1 M, Km(2-Oxoglutarate) 0.0008 ± 0.0004 M, kcat 0.016 ± 0.003 s^-1
Homo sapiens: aspartate transaminase (EC 2.6.1.1), GOT1 (P17174). Source: Partial purification and kinetic properties of human placental cytosolic aspartate transaminase (PMID 7719646).
  - forward direction; tissue placenta; rate law Michaelis-Menten; pH 6.8, 37 °C; concentration(unknown compound) 0.0013 mg/ml, Km(2-Oxoglutarate) 0.00206 M, concentration(2-Oxoglutarate) 0.00083 to 0.005 M, concentration(L-Aspartate) 0.125 M, Vmax 0.006667 katal g^-1
  - forward direction; tissue placenta; rate law Michaelis-Menten; pH 6.8, 37 °C; concentration(L-Aspartate) 0 to 0.2 M, Km(L-Aspartate) 0.0225 M, Vmax 0.006667 katal g^-1, concentration(2-Oxoglutarate) 0.002 M, concentration(unknown compound) 0.0013 mg/ml
  - forward direction; tissue placenta; inhibited by Maleate; rate law Competitive inhibition; pH 6.8, 37 °C; concentration(2-Oxoglutarate) 0.001 to 0.004 M, concentration(unknown compound) 0.0013 mg/ml, Vmax 0.006667 katal g^-1, concentration(L-Aspartate) 0.125 M, Km(2-Oxoglutarate) 0.00206 M, concentration(Maleate) 0 to 0.004 M, Ki(Maleate) 0.00172 M
Lupinus albus: aspartate transaminase (EC 2.6.1.1).
  - forward direction; rate law Ping Pong Bi Bi; 25 °C; concentration(2-Oxoglutarate) 0.0001 to 0.0015 M, Km(2-Oxoglutarate) 0.00027 ± 1e-05 M, Vmax 1.908e-05 ± 2.667e-07 mol s^-1 g^-1
  - reverse direction; rate law Ping Pong Bi Bi; pH 8, 25 °C; concentration(L-Glutamate) 0.0025 M, Vmax 9e-07 ± 6.667e-08 mol s^-1 g^-1, Km(Oxaloacetate) 0.0001 ± 1e-05 M
  - reverse direction; rate law Ping Pong Bi Bi; pH 8, 25 °C; Km(Oxaloacetate) 6e-05 ± 1e-05 M, Vmax 2.167e-07 ± 1.667e-08 mol s^-1 g^-1, concentration(L-Glutamate) 0.0025 M
  - reverse direction; rate law Ping Pong Bi Bi; pH 8, 25 °C; Km(L-Glutamate) 0.04 ± 0.004 M, concentration(Oxaloacetate) 0.001 M, Vmax 5.833e-07 ± 5e-08 mol s^-1 g^-1, concentration(L-Glutamate) 0.001 to 0.01 M
  - forward direction; rate law Ping Pong Bi Bi; 25 °C; Vmax 2.55e-06 ± 8.333e-08 mol s^-1 g^-1, Km(L-Aspartate) 0.0033 ± 0.0002 M
  - forward direction; rate law Competitive product inhibition; pH 7.5, 25 °C; Ki(Oxaloacetate) 5e-06 ± 1e-06 M, concentration(L-Aspartate) 0.002 M
  - forward direction; rate law Competitive product inhibition; pH 7.5, 25 °C; concentration(L-Aspartate) 0.002 M, Ki(Oxaloacetate) 2.6e-05 ± 1e-06 M
  - forward direction; rate law Mixed product inhibition; pH 7.5, 25 °C; Ki(L-Glutamate) 0.016 ± 0.001 M, concentration(L-Aspartate) 0.002 M
  - forward direction; rate law Competitive product inhibition; pH 7.5, 25 °C; Ki(L-Glutamate) 0.03 ± 0.002 M, concentration(2-Oxoglutarate) 0.0002 M
  - forward direction; rate law Mixed product inhibition; pH 7.5, 25 °C; Ki(L-Glutamate) 0.0111 ± 0.0004 M, concentration(L-Aspartate) 0.002 M
  - forward direction; rate law Substrate inhibition; 25 °C; Ki(2-Oxoglutarate) 0.04 ± 0.003 M
  - reverse direction; rate law Substrate inhibition; pH 7.5, 25 °C; Ki(Oxaloacetate) 0.00052 ± 3e-05 M
  - reverse direction; rate law Substrate inhibition; pH 7.5, 25 °C; Ki(Oxaloacetate) 0.00115 ± 2e-05 M
  - forward direction; rate law Substrate inhibition; 25 °C; Ki(2-Oxoglutarate) 0.038 ± 0.003 M
Lupinus albus: aspartate transaminase (EC 2.6.1.1). Source: Effects of substrate structural analogues on the enzymatic activities of aspartate aminotransferase isoenzymes (PMID 11697045).
  - forward direction; tissue leaf; inhibited by Succinate; rate law Competitive inhibition; concentration(Succinate) 0.003 to 0.02 M, Ki(Succinate) 0.03689 ± 0.00111 M, Ki(Succinate) 0.01066 ± 0.00175 M
  - forward direction; tissue leaf; inhibited by Fumarate; rate law Competitive inhibition; Ki(Fumarate) 0.02459 ± 0.00125 M, concentration(Fumarate) 0.003 to 0.02 M, Ki(Fumarate) 0.04412 ± 0.01112 M
  - forward direction; tissue leaf; inhibited by Maleate; rate law Competitive inhibition; Ki(Maleate) 0.01058 ± 0.00035 M, concentration(Maleate) 0.003 to 0.02 M, Ki(Maleate) 0.0014 ± 4e-05 M
  - forward direction; tissue leaf; inhibited by Glutarate; rate law Competitive inhibition; Ki(Glutarate) 0.01505 ± 0.00015 M, concentration(Glutarate) 0.003 to 0.02 M, Ki(Glutarate) 0.02655 ± 0.00836 M
  - forward direction; tissue leaf; inhibited by L-Cysteate; rate law Competitive inhibition; Ki(L-Cysteate) 0.09763 ± 0.01367 M, Ki(L-Cysteate) 0.01629 ± 0.00145 M, concentration(L-Cysteate) 0.003 to 0.02 M
  - forward direction; tissue leaf; inhibited by Succinate; rate law Competitive inhibition; concentration(Succinate) 0.003 to 0.02 M, Ki(Succinate) 0.00886 ± 0.00076 M, Ki(Succinate) 0.01684 ± 0.00029 M
  - forward direction; tissue leaf; inhibited by Fumarate; rate law Competitive inhibition; concentration(Fumarate) 0.003 to 0.02 M, Ki(Fumarate) 0.00678 ± 0.00038 M, Ki(Fumarate) 0.03372 ± 0.00516 M
  - forward direction; tissue leaf; inhibited by Maleate; rate law Competitive inhibition; Ki(Maleate) 0.00121 ± 1e-05 M, Ki(Maleate) 0.00848 ± 6e-05 M, concentration(Maleate) 0.003 to 0.02 M
  - forward direction; tissue leaf; inhibited by L-Cysteate; rate law Competitive inhibition; concentration(L-Cysteate) 0.003 to 0.02 M, Ki(L-Cysteate) 0.1508 ± 0.03649 M, Ki(L-Cysteate) 0.02073 ± 0.00286 M
  - forward direction; tissue leaf; inhibited by L-2-Amino-5-methoxy-5-oxopentanoic acid; rate law Competitive inhibition; Ki(L-2-Amino-5-methoxy-5-oxopentanoic acid) 0.02585 ± 0.00093 M, concentration(L-2-Amino-5-methoxy-5-oxopentanoic acid) 0.003 to 0.02 M
Lupinus albus: aspartate transaminase (EC 2.6.1.1). Source: Characterization of aspartate aminotransferase isoenzymes from leaves of Lupinus albus L. cv Estoril (PMID 12297033).
  - forward direction; tissue leaf; rate law Ping Pong Bi Bi; 25 °C; Vmax 4.945e-05 ± 5.667e-07 mol s^-1 g^-1, Km(L-Aspartate) 0.00226 ± 5e-05 M
  - reverse direction; tissue leaf; rate law Ping Pong Bi Bi; pH 8, 25 °C; Km(L-Glutamate) 0.037 ± 0.003 M, Vmax 2.483e-06 ± 1.667e-07 mol s^-1 g^-1, concentration(Oxaloacetate) 0.001 M, concentration(L-Glutamate) 0.001 to 0.01 M
  - forward direction; tissue leaf; rate law Ping Pong Bi Bi; 25 °C; concentration(2-Oxoglutarate) 0.0001 to 0.0015 M, Km(2-Oxoglutarate) 0.00061 ± 8e-05 M, Vmax 2.15e-06 ± 2.167e-07 mol s^-1 g^-1
  - forward direction; tissue leaf; rate law Mixed product inhibition; pH 7.5, 25 °C; Ki(Oxaloacetate) 3e-05 ± 1e-06 M, concentration(2-Oxoglutarate) 0.0002 M
  - forward direction; tissue leaf; rate law Mixed product inhibition; pH 7.5, 25 °C; concentration(2-Oxoglutarate) 0.0002 M, Ki(Oxaloacetate) 2.4e-05 ± 1e-06 M
  - forward direction; tissue leaf; rate law Competitive product inhibition; pH 7.5, 25 °C; Ki(L-Glutamate) 0.0105 ± 0.0003 M, concentration(2-Oxoglutarate) 0.0002 M
Megathyrsus maximus: aspartate transaminase (EC 2.6.1.1). Source: Aspartate aminotransferase from Panicum maximum Jacq. var. trichoglume Eyles, a C4 plant: purification, molecular properties, and preparation of antibody (PMID 2930193).
  - forward direction; tissue leaf; pH 8.3, 25 °C; Km(L-Aspartate) 0.0023 M, Km(2-Oxoglutarate) 0.00011 M
  - reverse direction; tissue leaf; pH 8, 25 °C; Km(Oxaloacetate) 4.9e-05 M, Km(L-Glutamate) 0.013 M
Methanococcus aeolicus: aspartate transaminase (EC 2.6.1.1). Source: Characterization of amino acid aminotransferases of Methanococcus aeolicus (PMID 1729242).
  - forward direction; pH 7.5, 37 °C; Km(L-Aspartate) 0.0037 M, concentration(L-Aspartate) 0.00125 to 0.005 M, Vmax 0.0007117 katal g^-1, concentration(2-Oxoglutarate) 0.0005 to 0.001 M
  - forward direction; pH 7.5, 37 °C; Km(2-Oxoglutarate) 0.0005 M, concentration(L-Aspartate) 0.01 M, Vmax 0.0006417 katal g^-1, concentration(2-Oxoglutarate) 0.0001 to 0.002 M
Mustela vison: aspartate transaminase (EC 2.6.1.1). Source: Activities of carbohydrate and amino acid metabolizing enzymes from liver of mink (Mustela vison) and preliminary observations on steady state kinetics of the enzymes (PMID 7584847).
  - forward direction; tissue liver; rate law Michaelis-Menten; pH 9, 37 °C; concentration(2-Oxoglutarate) 0.012 M, Km(L-Aspartate) 0.00249 ± 0.00022 M, concentration(L-Aspartate) 0 to 0.1 M
  - forward direction; tissue liver; rate law Michaelis-Menten; pH 9, 37 °C; Km(2-Oxoglutarate) 3.8e-05 ± 3e-06 M, concentration(L-Aspartate) 0.1 M, concentration(2-Oxoglutarate) 0 to 0.012 M
Panicum miliaceum: aspartate transaminase (EC 2.6.1.1), pcAAT2 (Q42391). Source: Aspartate aminotransferase isozymes in Panicum miliaceum L., an NAD-malic enzyme-type C4 plant: comparison of enzymatic properties primary structures, and expression patterns (PMID 7733657).
  - forward direction; tissue leaf; pH 8, 25 °C; concentration(2-Oxoglutarate) 0.0025 M, Km(L-Aspartate) 0.0026 M, concentration(L-Aspartate) 0 to 0.05 M
  - forward direction; tissue leaf; pH 8, 25 °C; concentration(L-Aspartate) 0 to 0.05 M, concentration(2-Oxoglutarate) 0.0025 M, Km(L-Aspartate) 0.0032 M
  - forward direction; tissue leaf; pH 8, 25 °C; concentration(L-Aspartate) 0 to 0.05 M, Km(L-Aspartate) 0.003 M, concentration(2-Oxoglutarate) 0.0025 M
  - forward direction; tissue leaf; pH 8, 25 °C; concentration(L-Aspartate) 0.05 M, concentration(2-Oxoglutarate) 0 to 0.0025 M, Km(2-Oxoglutarate) 0.00017 M
  - forward direction; tissue leaf; pH 8, 25 °C; concentration(2-Oxoglutarate) 0 to 0.0025 M, Km(2-Oxoglutarate) 0.00014 M, concentration(L-Aspartate) 0.05 M
  - forward direction; tissue leaf; pH 8, 25 °C; concentration(2-Oxoglutarate) 0 to 0.0025 M, concentration(L-Aspartate) 0.05 M, Km(2-Oxoglutarate) 0.0002 M
  - reverse direction; tissue leaf; pH 8, 25 °C; concentration(Oxaloacetate) 0.001 M, concentration(L-Glutamate) 0 to 0.1 M, Km(L-Glutamate) 0.017 M
  - reverse direction; tissue leaf; pH 8, 25 °C; Km(L-Glutamate) 0.014 M, concentration(L-Glutamate) 0 to 0.1 M, concentration(Oxaloacetate) 0.001 M
  - reverse direction; tissue leaf; pH 8, 25 °C; Km(L-Glutamate) 0.013 M, concentration(L-Glutamate) 0 to 0.1 M, concentration(Oxaloacetate) 0.001 M
  - reverse direction; tissue leaf; pH 8, 25 °C; Km(Oxaloacetate) 6.5e-05 M, concentration(L-Glutamate) 0.1 M, concentration(Oxaloacetate) 0 to 0.001 M
  - reverse direction; tissue leaf; pH 8, 25 °C; concentration(L-Glutamate) 0.1 M, concentration(Oxaloacetate) 0 to 0.001 M, Km(Oxaloacetate) 8.5e-05 M
  - reverse direction; tissue leaf; pH 8, 25 °C; concentration(Oxaloacetate) 0 to 0.001 M, Km(Oxaloacetate) 8e-05 M, concentration(L-Glutamate) 0.1 M
Panicum miliaceum: aspartate transaminase (EC 2.6.1.1), Q42425. Source: Aspartate aminotransferase isozymes in Panicum miliaceum L., an NAD-malic enzyme-type C4 plant: comparison of enzymatic properties primary structures, and expression patterns (PMID 7733657).
  - forward direction; tissue mesophyll; pH 8, 25 °C; concentration(2-Oxoglutarate) 0.0025 M, Km(L-Aspartate) 0.0026 M, concentration(L-Aspartate) 0 to 0.05 M
  - forward direction; tissue mesophyll; pH 8, 25 °C; Km(L-Aspartate) 0.0022 M, concentration(L-Aspartate) 0 to 0.05 M, concentration(2-Oxoglutarate) 0.0025 M
  - forward direction; tissue mesophyll; pH 8, 25 °C; Km(L-Aspartate) 0.0023 M, concentration(L-Aspartate) 0 to 0.05 M, concentration(2-Oxoglutarate) 0.0025 M
  - forward direction; tissue mesophyll; pH 8, 25 °C; concentration(L-Aspartate) 0.05 M, Km(2-Oxoglutarate) 8.7e-05 M, concentration(2-Oxoglutarate) 0 to 0.0025 M
  - forward direction; tissue mesophyll; pH 8, 25 °C; concentration(2-Oxoglutarate) 0 to 0.0025 M, Km(2-Oxoglutarate) 7.5e-05 M, concentration(L-Aspartate) 0.05 M
  - forward direction; tissue mesophyll; pH 8, 25 °C; concentration(2-Oxoglutarate) 0 to 0.0025 M, concentration(L-Aspartate) 0.05 M, Km(2-Oxoglutarate) 7e-05 M
  - reverse direction; tissue mesophyll; pH 8, 25 °C; concentration(L-Glutamate) 0 to 0.1 M, Km(L-Glutamate) 0.032 M, concentration(Oxaloacetate) 0.001 M
  - reverse direction; tissue mesophyll; pH 8, 25 °C; Km(L-Glutamate) 0.02 M, concentration(L-Glutamate) 0 to 0.1 M, concentration(Oxaloacetate) 0.001 M
  - reverse direction; tissue mesophyll; pH 8, 25 °C; Km(L-Glutamate) 0.018 M, concentration(L-Glutamate) 0 to 0.1 M, concentration(Oxaloacetate) 0.001 M
  - reverse direction; tissue mesophyll; pH 8, 25 °C; concentration(L-Glutamate) 0.1 M, Km(Oxaloacetate) 3e-05 M, concentration(Oxaloacetate) 0 to 0.001 M
  - reverse direction; tissue mesophyll; pH 8, 25 °C; Km(Oxaloacetate) 3.3e-05 M, concentration(L-Glutamate) 0.1 M, concentration(Oxaloacetate) 0 to 0.001 M
  - reverse direction; tissue mesophyll; pH 8, 25 °C; concentration(Oxaloacetate) 0 to 0.001 M, concentration(L-Glutamate) 0.1 M, Km(Oxaloacetate) 2.3e-05 M
Panicum miliaceum: aspartate transaminase (EC 2.6.1.1), pmAAT1 (Q43057), pmAAT3 (Q43305). Source: Aspartate aminotransferase isozymes in Panicum miliaceum L., an NAD-malic enzyme-type C4 plant: comparison of enzymatic properties primary structures, and expression patterns (PMID 7733657).
  - forward direction; tissue leaf; pH 8, 25 °C; concentration(L-Aspartate) 0 to 0.05 M, concentration(2-Oxoglutarate) 0.0025 M, Km(L-Aspartate) 0.0013 M
Panicum miliaceum: aspartate transaminase (EC 2.6.1.1), pmAAT3 (Q43305), pmAAT1 (Q43057). Source: Aspartate aminotransferase isozymes in Panicum miliaceum L., an NAD-malic enzyme-type C4 plant: comparison of enzymatic properties primary structures, and expression patterns (PMID 7733657).
  - forward direction; tissue leaf; pH 8, 25 °C; concentration(2-Oxoglutarate) 0 to 0.0025 M, Km(2-Oxoglutarate) 0.00013 M, concentration(L-Aspartate) 0.05 M
  - reverse direction; tissue leaf; pH 8, 25 °C; concentration(L-Glutamate) 0 to 0.1 M, Km(L-Glutamate) 0.0075 M, concentration(Oxaloacetate) 0.001 M
  - reverse direction; tissue leaf; pH 8, 25 °C; Km(Oxaloacetate) 5.6e-05 M, concentration(L-Glutamate) 0.1 M, concentration(Oxaloacetate) 0 to 0.001 M
Petunia hybrida: aspartate transaminase (EC 2.6.1.1), PPA-AT (E9L7A5). Source: Prephenate aminotransferase directs plant phenylalanine biosynthesis via arogenate (PMID 21102469).
  - forward direction; recombinant; pH 8, 37 °C; Km(2-Oxoglutarate) 0.001045 ± 0.000127 M, kcat 34.6 ± 2.8 s^-1, concentration(L-Aspartate) 0.02 M, concentration(unknown compound) 0.0016 mg/ml, kcat/Km(2-Oxoglutarate) 3.35e+04 ± 2100 M^-1 s^-1, concentration(Pyridoxal phosphate) 0.0002 M, concentration(2-Oxoglutarate) 0 to 0.005 M, Vmax 0.0006543 ± 5.26e-05 mol s^-1 g^-1
  - reverse direction; cofactor Pyridoxal phosphate; rate law Michaelis-Menten; recombinant; pH 8, 37 °C; Vmax 0.001057 mol s^-1 g^-1, Km(Oxaloacetate) 0.0116 M, concentration(Oxaloacetate) 0 to 0.03 M, concentration(L-Glutamate) 0.02 M, concentration(unknown compound) 0.0016 mg/ml, concentration(Pyridoxal phosphate) 0.0002 M
  - reverse direction; rate law Michaelis-Menten; recombinant; pH 8, 37 °C; concentration(unknown compound) 0.0016 mg/ml, Km(Oxaloacetate) 0.01163 ± 0.001122 M, Vmax 0.001057 ± 3.2e-05 mol s^-1 g^-1, concentration(L-Glutamate) 0.02 M, kcat 55.9 ± 1.7 s^-1, kcat/Km(Oxaloacetate) 4900 ± 600 M^-1 s^-1, concentration(Pyridoxal phosphate) 0.0002 M
Pinus pinaster: aspartate transaminase (EC 2.6.1.1), AAT (Q5F4K8). Source: Identification and functional analysis of a prokaryotic-type aspartate aminotransferase: implications for plant amino acid metabolism (PMID 16623902).
  - forward direction; tissue plasma; cofactor Pyridoxal phosphate; recombinant; pH 7.8, 30 °C; Km(L-Aspartate) 0.0025 M, concentration(Pyridoxal phosphate) 7e-05 M, Km(2-Oxoglutarate) 8e-05 M, concentration(2-Oxoglutarate) 0 to 0.01 M, concentration(L-Aspartate) 0 to 0.05 M
  - reverse direction; tissue plasma; cofactor Pyridoxal phosphate; recombinant; Km(Oxaloacetate) 0.00015 M, Km(L-Glutamate) 0.001 M
Rattus norvegicus: aspartate transaminase (EC 2.6.1.1).
  - forward direction; rate law Ping Pong Bi Bi; recombinant; pH 8.6; concentration(2-Oxoglutarate) 0.0002 to 0.005 M, Km(2-Oxoglutarate) 0.0006 M, Km(L-Aspartate) 0.00152 M, Ki(L-Aspartate) 0.021 M, Vmax 0.002567 katal g^-1, concentration(L-Aspartate) 0.0005 to 0.0075 M, Ki(2-Oxoglutarate) 0.017 M
  - forward direction; rate law Ping Pong Bi Bi; recombinant; pH 8.6; Ki(2-Oxoglutarate) 0.0019 M, Ki(L-Aspartate) 0.263 M, Vmax 0.0034 katal g^-1, Km(2-Oxoglutarate) 0.00313 M, concentration(L-Aspartate) 5e-05 to 0.001 M, Km(L-Aspartate) 0.00046 M, concentration(2-Oxoglutarate) 0.0005 to 0.02 M
Rattus norvegicus: aspartate transaminase (EC 2.6.1.1), Got2 (P00507). Source: Glutamic oxaloacetic transaminase isozymes from rat liver. Purification and physicochemical characterization (PMID 7410335).
  - forward direction; tissue liver; cofactor Pyridoxal phosphate; rate law Ping Pong Bi Bi; pH 7.4, 37 °C; concentration(2-Oxoglutarate) 0 to 0.0067 M, concentration(L-Aspartate) 0 to 0.033 M, Km(L-Aspartate) 0.00066 M, Vmax 0.001805 mol s^-1 g^-1, Km(2-Oxoglutarate) 0.00071 M
  - reverse direction; tissue liver; cofactor Pyridoxal phosphate; rate law Ping Pong Bi Bi; pH 8, 37 °C; Km(Oxaloacetate) 0.0001 M, Km(L-Glutamate) 0.025 M
  - forward direction; tissue liver; cofactor Pyridoxal phosphate; rate law Ping Pong Bi Bi; pH 7.4, 37 °C; concentration(2-Oxoglutarate) 0 to 0.0067 M, concentration(L-Aspartate) 0 to 0.033 M, Km(L-Aspartate) 0.00055 M, Vmax 0.001904 mol s^-1 g^-1, Km(2-Oxoglutarate) 0.001 M
  - reverse direction; tissue liver; cofactor Pyridoxal phosphate; rate law Ping Pong Bi Bi; pH 8, 37 °C; Km(L-Glutamate) 0.01666 M, Km(Oxaloacetate) 0.00015 M
  - forward direction; tissue liver; cofactor Pyridoxal phosphate; rate law Ping Pong Bi Bi; pH 7.4, 37 °C; concentration(L-Aspartate) 0 to 0.033 M, Km(2-Oxoglutarate) 0.00125 M, Km(L-Aspartate) 0.00045 M, Vmax 0.002068 mol s^-1 g^-1, concentration(2-Oxoglutarate) 0 to 0.0067 M
  - reverse direction; tissue liver; cofactor Pyridoxal phosphate; rate law Ping Pong Bi Bi; pH 8, 37 °C; Km(L-Glutamate) 0.01 M, Km(Oxaloacetate) 0.00025 M
Rattus norvegicus: aspartate transaminase (EC 2.6.1.1), Got1 (P13221). Source: Purification and characterization of cysteine aminotransferase from rat liver cytosol (PMID 7113743).
  - forward direction; tissue liver; cofactor Pyridoxal phosphate
Rattus norvegicus: aspartate transaminase (EC 2.6.1.1), Got1 (P13221). Source: Glutamic oxaloacetic transaminase isozymes from rat liver. Purification and physicochemical characterization (PMID 7410335).
  - forward direction; tissue liver; cofactor Pyridoxal phosphate; rate law Ping Pong Bi Bi; pH 7.4, 37 °C; concentration(2-Oxoglutarate) 0 to 0.0067 M, concentration(L-Aspartate) 0 to 0.033 M, Km(2-Oxoglutarate) 6e-05 M, Km(L-Aspartate) 0.00181 M, Vmax 0.002607 mol s^-1 g^-1
  - reverse direction; tissue liver; cofactor Pyridoxal phosphate; rate law Ping Pong Bi Bi; pH 8, 37 °C; Km(Oxaloacetate) 0.0005 M, Km(L-Glutamate) 0.0125 M
  - forward direction; tissue liver; cofactor Pyridoxal phosphate; rate law Ping Pong Bi Bi; pH 7.4, 37 °C; concentration(L-Aspartate) 0 to 0.033 M, concentration(2-Oxoglutarate) 0 to 0.0067 M, Km(L-Aspartate) 0.0025 M, Vmax 0.000893 mol s^-1 g^-1, Km(2-Oxoglutarate) 0.0001 M
  - reverse direction; tissue liver; cofactor Pyridoxal phosphate; rate law Ping Pong Bi Bi; pH 8, 37 °C; Km(Oxaloacetate) 0.00033 M, Km(L-Glutamate) 0.03333 M
Rattus rattus: aspartate transaminase (EC 2.6.1.1), Got2 (P00507). Source: Regulation of 2-oxoglutarate metabolism in rat liver by NADP-isocitrate dehydrogenase and aspartate aminotransferase (PMID 16489927).
  - forward direction; tissue liver; rate law Substrate inhibition; pH 7.5, 25 °C; Ki(L-Aspartate) 0.0019 ± 8.5e-05 M, concentration(L-Aspartate) 0 to 0.0015 M, Km(L-Aspartate) 0.00075 ± 1.7e-05 M, concentration(2-Oxoglutarate) 0.0035 M
  - forward direction; tissue liver; rate law Substrate inhibition; pH 7.5, 25 °C; Km(2-Oxoglutarate) 0.00175 ± 5.7e-05 M, concentration(L-Aspartate) 0.0015 M, concentration(2-Oxoglutarate) 0 to 0.0035 M, Ki(2-Oxoglutarate) 0.0044 ± 0.000182 M
  - reverse direction; tissue liver; rate law Substrate inhibition; pH 7.5, 25 °C; concentration(Oxaloacetate) 0.0037 M, concentration(L-Glutamate) 0 to 0.001 M, Ki(L-Glutamate) 0.0012 ± 5.1e-05 M, Km(L-Glutamate) 0.00048 ± 1.4e-05 M
  - reverse direction; tissue liver; rate law Substrate inhibition; pH 7.5, 25 °C; Ki(Oxaloacetate) 0.0048 ± 0.000205 M, Km(Oxaloacetate) 0.00184 ± 5.2e-05 M, concentration(L-Glutamate) 0.001 M, concentration(Oxaloacetate) 0 to 0.0037 M
  - forward direction; tissue liver; rate law Competitive product inhibition; pH 7.5, 25 °C; Ki(L-Glutamate) 0.0018 ± 7e-05 M, concentration(L-Aspartate) 0 to 0.0015 M, concentration(2-Oxoglutarate) 0 to 0.0035 M
  - forward direction; tissue liver; inhibited by L-Glutamine; rate law Competitive inhibition; pH 7.5, 25 °C; Ki(L-Glutamine) 0.0026 ± 0.0001 M, concentration(2-Oxoglutarate) 0 to 0.0035 M, concentration(L-Aspartate) 0 to 0.0015 M
  - reverse direction; tissue liver; rate law Competitive product inhibition; pH 7.5, 25 °C; Ki(L-Aspartate) 0.0019 ± 8e-05 M, concentration(Oxaloacetate) 0 to 0.0037 M, concentration(L-Glutamate) 0 to 0.001 M
  - reverse direction; tissue liver; activated by L-Glutamine; rate law Activation; pH 7.5, 25 °C; Activation constant(L-Glutamine) 0.00076 ± 2e-05 M, concentration(Oxaloacetate) 0 to 0.0037 M, concentration(L-Glutamate) 0 to 0.001 M
  - forward direction; tissue liver; inhibited by Succinate; rate law Inhibition; pH 7.5, 25 °C; concentration(2-Oxoglutarate) 0 to 0.0035 M, concentration(L-Aspartate) 0 to 0.0015 M, Ki(Succinate) 0.0041 ± 0.00015 M
  - reverse direction; tissue liver; inhibited by Succinate; rate law Inhibition; pH 7.5, 25 °C; Ki(Succinate) 0.0063 ± 0.00013 M, concentration(L-Glutamate) 0 to 0.001 M, concentration(Oxaloacetate) 0 to 0.0037 M
  - reverse direction; tissue liver; inhibited by Malate; rate law Inhibition; pH 7.5, 25 °C; concentration(L-Glutamate) 0 to 0.001 M, concentration(Oxaloacetate) 0 to 0.0037 M, Ki(Malate) 0.0087 ± 0.00017 M
Rattus rattus: aspartate transaminase (EC 2.6.1.1), Got1 (P13221). Source: Regulation of 2-oxoglutarate metabolism in rat liver by NADP-isocitrate dehydrogenase and aspartate aminotransferase (PMID 16489927).
  - forward direction; tissue liver; rate law Substrate inhibition; pH 7.5, 25 °C; Km(L-Aspartate) 0.00035 ± 9e-06 M, concentration(2-Oxoglutarate) 0.0025 M, concentration(L-Aspartate) 0 to 0.00075 M, Ki(L-Aspartate) 0.0012 ± 5.1e-05 M
  - forward direction; tissue liver; rate law Substrate inhibition; pH 7.5, 25 °C; concentration(2-Oxoglutarate) 0 to 0.0025 M, Km(2-Oxoglutarate) 0.00125 ± 4.6e-05 M, concentration(L-Aspartate) 0.00075 M, Ki(2-Oxoglutarate) 0.0033 ± 0.000163 M
  - reverse direction; tissue liver; rate law Substrate inhibition; pH 7.5, 25 °C; Ki(L-Glutamate) 0.0015 ± 6.1e-05 M, concentration(L-Glutamate) 0 to 0.00078 M, concentration(Oxaloacetate) 0.0044 M, Km(L-Glutamate) 0.00038 ± 1.2e-05 M
  - reverse direction; tissue liver; rate law Substrate inhibition; pH 7.5, 25 °C; concentration(Oxaloacetate) 0 to 0.0044 M, Ki(Oxaloacetate) 0.0057 ± 0.000285 M, concentration(L-Glutamate) 0.00078 M, Km(Oxaloacetate) 0.00205 ± 9.3e-05 M
  - forward direction; tissue liver; rate law Competitive product inhibition; pH 7.5, 25 °C; concentration(2-Oxoglutarate) 0 to 0.0025 M, Ki(L-Glutamate) 0.0024 ± 8e-05 M, concentration(L-Aspartate) 0 to 0.00075 M
  - forward direction; tissue liver; inhibited by L-Glutamine; rate law Competitive inhibition; pH 7.5, 25 °C; concentration(2-Oxoglutarate) 0 to 0.0025 M, concentration(L-Aspartate) 0 to 0.00075 M, Ki(L-Glutamine) 0.0037 ± 0.00014 M
  - reverse direction; tissue liver; rate law Competitive product inhibition; pH 7.5, 25 °C; Ki(L-Aspartate) 0.0016 ± 5e-05 M, concentration(L-Glutamate) 0 to 0.00078 M, concentration(Oxaloacetate) 0.0044 M
  - reverse direction; tissue liver; inhibited by L-Glutamine; rate law Activation; pH 7.5, 25 °C; concentration(L-Glutamate) 0 to 0.00078 M, concentration(Oxaloacetate) 0 to 0.0044 M, Activation constant(L-Glutamine) 0.00088 ± 3e-05 M
  - forward direction; tissue liver; activated by cis-Aconitate; rate law Activation; pH 7.5, 25 °C; concentration(L-Aspartate) 0 to 0.00075 M, Activation constant(cis-Aconitate) 0.00042 ± 2e-05 M, concentration(2-Oxoglutarate) 0 to 0.0025 M
  - forward direction; tissue liver; activated by trans-Aconitate; rate law Activation; pH 7.5, 25 °C; concentration(2-Oxoglutarate) 0 to 0.0025 M, concentration(L-Aspartate) 0 to 0.00075 M, Activation constant(trans-Aconitate) 0.00049 ± 2e-05 M
  - forward direction; tissue liver; inhibited by Isocitrate; rate law Competitive inhibition; pH 7.5, 25 °C; concentration(2-Oxoglutarate) 0 to 0.0025 M, concentration(L-Aspartate) 0 to 0.00075 M, Ki(Isocitrate) 0.0066 ± 0.000141 M
  - forward direction; tissue liver; inhibited by Succinate; rate law Competitive inhibition; pH 7.5, 25 °C; concentration(2-Oxoglutarate) 0 to 0.0025 M, Ki(Succinate) 0.0057 ± 0.000122 M, concentration(L-Aspartate) 0 to 0.00075 M
  - forward direction; tissue liver; inhibited by Fumarate; rate law Competitive inhibition; pH 7.5, 25 °C; concentration(L-Aspartate) 0 to 0.00075 M, concentration(2-Oxoglutarate) 0 to 0.0025 M, Ki(Fumarate) 0.0084 ± 0.0002 M
  - reverse direction; tissue liver; inhibited by trans-Aconitate; rate law Competitive inhibition; pH 7.5, 25 °C; concentration(L-Glutamate) 0 to 0.00078 M, Ki(trans-Aconitate) 0.0113 ± 0.000231 M, concentration(Oxaloacetate) 0.0044 M
  - reverse direction; tissue liver; inhibited by Succinate; rate law Competitive inhibition; pH 7.5, 25 °C; concentration(L-Glutamate) 0 to 0.00078 M, concentration(Oxaloacetate) 0.0044 M, Ki(Succinate) 0.0078 ± 0.000191 M
  - reverse direction; tissue liver; inhibited by Malate; rate law Competitive inhibition; pH 7.5, 25 °C; Ki(Malate) 0.0095 ± 0.00021 M, concentration(Oxaloacetate) 0.0044 M, concentration(L-Glutamate) 0 to 0.00078 M
Rhizobium meliloti: aspartate transaminase (EC 2.6.1.1), aatB (Q06191). Source: Isolation and characterization of a gene coding for a novel aspartate aminotransferase from Rhizobium meliloti (PMID 8320232).
  - forward direction; cofactor Pyridoxal phosphate
Sus scrofa: aspartate transaminase (EC 2.6.1.1).
  - forward direction; rate law Ping Pong Bi Bi; pH 7.4, 37 °C; Km(Oxaloacetate) 8.8e-05 ± 3e-06 M, Km(L-Glutamate) 0.0089 ± 0.0003 M, Ki(2-Oxoglutarate) 0.00071 ± 2e-05 M, Ki(L-Glutamate) 0.0084 ± 0.0002 M, Km(2-Oxoglutarate) 0.00043 ± 2e-05 M, Ki(Oxaloacetate) 5e-05 ± 1e-06 M, Keq 0.16 to 0.17, Km(L-Aspartate) 0.0039 ± 0.0002 M, Ki(L-Aspartate) 0.00348 ± 9e-05 M, Kd(2-Oxoglutarate) 0.0166 ± 0.0006 M
  - forward direction; rate law Ping Pong Bi Bi; pH 7.4, 37 °C; Ki(L-Glutamate) 0.0107 ± 0.0002 M, Ki(Oxaloacetate) 4.8e-05 ± 1e-06 M, Km(2-Oxoglutarate) 0.00038 ± 1e-05 M, Keq 0.16 to 0.17, Ki(2-Oxoglutarate) 0.00073 ± 1e-05 M, Km(L-Glutamate) 0.0096 ± 0.0003 M, Km(L-Aspartate) 0.0044 ± 0.0002 M, Kd(2-Oxoglutarate) 0.0265 ± 0.0007 M, Km(Oxaloacetate) 9.5e-05 ± 3e-06 M, Ki(L-Aspartate) 0.0039 ± 0.0001 M
Thermus thermophilus: aspartate transaminase (EC 2.6.1.1), aspC (Q56232). Source: An aspartate aminotransferase from an extremely thermophilic bacterium, Thermus thermophilus HB8 (PMID 8907187).
  - forward direction; cofactor Pyridoxal phosphate
Thermus thermophilus: 2-aminoadipate transaminase (EC 2.6.1.39), lysN (Q72LL6). Source: Dual roles of a conserved pair, Arg23 and Ser20, in recognition of multiple substrates in alpha-aminoadipate aminotransferase from Thermus thermophilus (PMID 19632206).
  - forward direction; cofactor Pyridoxal phosphate; recombinant; 45 °C; concentration(Pyridoxal phosphate) 0.00015 M, Km(L-Aspartate) 0.381 ± 0.061 M, kcat 0.046 ± 0.005 s^-1, concentration(2-Oxoglutarate) 0.001 M
Trypanosoma cruzi: tyrosine transaminase (EC 2.6.1.5), P33447. Source: Purification and partial structural and kinetic characterization of tyrosine aminotransferase from epimastigotes of Trypanosoma cruzi (PMID 8100416).
  - forward direction; tissue epimastigote; pH 7, 37 °C; concentration(Tyrosine) 0.005 M, Vmax 0.002245 ± 0.0002883 katal g^-1, Km(Oxaloacetate) 0.0192 ± 0.004 M

Reaction: L-Aspartate + 2-Oxoglutarate <-> L-Glutamate + Oxaloacetate (SABIO-RK)